# ArcB (Aerobic respiration control sensor protein ArcB, arcB, UniProt P0AEC3)

Organism: Escherichia coli K-12
Cofactors: 2 Phosphate
EC: 2.7.13.3
Copies in the complex: 2

## Function
Signal transduction mechanisms. Member of the two-component regulatory system ArcB/ArcA. Sensor-regulator protein for anaerobic repression of the arc modulon. Activates ArcA via a four-step phosphorelay. ArcB can also dephosphorylate ArcA by a reverse phosphorelay involving His- 717 and Asp-576.

## Reactions it takes part in
ArcA + ArcB => ArcA-Phosphorylated DNA-binding transcriptional dual regulator